ALG8 (SGD:S000005593)
Organism: Saccharomyces cerevisiae S288C
Type: Gene Ontology causal activity model

Annotated activities:
- ALG8 has dolichyl pyrophosphate Glc1Man9GlcNAc2 alpha-1,3-glucosyltransferase activity [mutant phenotype: PMID 3536907]
- ALG8 acts in protein N-linked glycosylation [genetic interaction: PMID 8016100]
- ALG8 acts in dolichol-linked oligosaccharide biosynthetic process [mutant phenotype: PMID 3536907]
Other statements:
- ALG8 (located in endoplasmic reticulum membrane) [mutant phenotype: PMID 8016100]
- ALG8 (located in endoplasmic reticulum) [high throughput direct assay: PMID 26928762]